nitrate reduction II (assimilatory)

Organisms with evidence: Arabidopsis thaliana
Source: PlantCyc 17.0

Identifier: PWY-381
Pathway class: Nitrate Reduction
References: PMID 12091153

Summary:
In plants, nitrate is an important source of nitrogen. Nitrate assimilation begins with the uptake of nitrate from the soil by the root. Root epidermal and cortical cells are the first to actively transport nitrate into their cytosols. Nitrate then crosses the endodermis of the root and is released into the xylem. After long distance transport up the xylem, nitrate is again actively transported into the cells of the leaf. Once in the cell, nitrate can be stored in the vacuole (due to toxicity) or reduced to nitrite by the enzyme nitrate reductase (NR). Nitrite is transported into the chloroplast, where it is reduced to ammonia by nitrite reductase (NiR). The final step of the pathway is the incorporation of ammonia into glutamine by glutamine synthetase.

Reaction steps:
1. H+ + nitrate + NADH => nitrite + H2O + NAD+ (EC 1.7.1.1; NITRATE-REDUCTASE-NADH-RXN)
   enzyme: nitrate reductase [Arabidopsis thaliana], encoded by AT1G77760, AT1G37130; evidence: PMID 3393528. Note: This ARA assimilatory nitrate reductase (NADH) belongs to the sulfite oxidase family, which includes both sulfite-oxidizing enzymes (such as sulfite:cytochrome c oxidoreductase) and plant assimilatory nitrate reductases. Like many other plant nitrate reductases (NRs), the Arabidopsis NR protein has three functional domains: a MoCo cofactor binding domain, a heme binding domain which is similar to the one contained in cytochrome b5 super family, and a FAD binding domain.
2. nitrite + 6 reduced ferredoxin [iron-sulfur] cluster + 8 H+ => ammonium + 2 H2O + 6 oxidized ferredoxin [iron-sulfur] cluster (EC 1.7.7.1; FERREDOXIN--NITRITE-REDUCTASE-RXN)
   no enzyme is linked to this step in the database

Genes (2): AT1G77760, AT1G37130
